Text mining of the figure suggests these Homo sapiens genes: PRMT1, PRMT2, PRMT5, DDAH2, NOS2, ARG1, ODC1, DDAH1, ARG2

Caption: Alterations in expression of L-arginine/NO pathway enzymes: (a) in inflamed and quiescent tissue from patients with Crohn’s disease as compared to normal large bowel tissue derived from patients undergoing polypectomy; (b) in inflamed tissue from patients with ulcerative colitis as compared to normal large bowel tissue derived from patients undergoing polypectomy. Changes observed in inflamed large bowel are marked by red arrows and changes observed in quiescent large bowel by blue arrows. Pathway players analyzed in the current study are written in black: metabolites in straight font and enzymes in italics. Inhibition is marked as T-arrows (as a dashed line if the effect is weak). PRMT, arginine N-methyltransferase; PM, plasma membrane; CATs, cationic amino acid transporters; DDAH, dimethylarginine dimethylaminohydrolase; DMA, dimethylamine; ADMA, asymmetric dimethylarginine; SDMA, symmetric dimethylarginine; NOS, nitric oxide synthase; NO, nitric oxide; ARG, arginase; ODC, ornithine decarboxylase; protein-CH3, methylated proteins.
Paper: Transcriptional and Metabolomic Analysis of L-Arginine/Nitric Oxide Pathway in Inflammatory Bowel Disease and Its Association with Local Inflammatory and Angiogenic Response: Preliminary Findings. Małgorzata Krzystek-Korpacka, et al. Int J Mol Sci. 2020 Mar;21(5):1641. PMC7084352, F4
Pathway figure: Transcriptional and Metabolomic Analysis of L-Arginine/Nitric Oxide Pathway in Inflammatory Bowel Disease and Its Association with Local Inflammatory and Angiogenic Response: Preliminary Findings
